Module: dTDP-Qui3NAc biosynthesis, Glc-1P => dTDP-Qui3NAc
KEGG module M01024
Type: Pathway module

Reaction steps:
Step 1: D-Glucose 1-phosphate => dTDP-glucose. dTTP + D-Glucose 1-phosphate <=> Diphosphate + dTDP-glucose (R02328, EC 2.7.7.24); catalysed by glucose-1-phosphate thymidylyltransferase (rfbA, rmlA, K00973). Genes: E. coli rfbA, rffH.
Step 2: dTDP-glucose => dTDP-4-oxo-6-deoxy-D-glucose. dTDP-glucose <=> dTDP-4-oxo-6-deoxy-D-glucose + H2O (R06513, EC 4.2.1.46); catalysed by dTDP-glucose 4,6-dehydratase (rfbB, rmlB, K01710). Genes: human TGDS; E. coli rfbB, rffG.
Step 3: dTDP-4-oxo-6-deoxy-D-glucose => dTDP-3-oxo-6-deoxy-D-glucose. dTDP-4-oxo-6-deoxy-D-glucose <=> dTDP-3-oxo-6-deoxy-D-glucose (R06424, EC 5.3.2.4); catalysed by TDP-4-oxo-6-deoxy-alpha-D-glucose-3,4-oxoisomerase (qdtA, K24249).
Step 4: dTDP-3-oxo-6-deoxy-D-glucose => dTDP-3-amino-3,6-dideoxy-D-glucose. dTDP-3-oxo-6-deoxy-D-glucose + L-Glutamate <=> dTDP-3-amino-3,6-dideoxy-D-glucose + 2-Oxoglutarate (R06423, EC 2.6.1.89); catalysed by dTDP-3-amino-3,6-dideoxy-alpha-D-glucopyranose transaminase (qdtB, K24250).
Step 5: dTDP-3-amino-3,6-dideoxy-D-glucose => dTDP-3-acetamido-3,6-dideoxy-alpha-D-glucose. Acetyl-CoA + dTDP-3-amino-3,6-dideoxy-D-glucose <=> CoA + dTDP-3-acetamido-3,6-dideoxy-alpha-D-glucose (R12549, EC 2.3.1.-); catalysed by dTDP-D-Quip3N acetylase (qdtC, K24251).

Required orthologs, block by block:
Step 1: glucose-1-phosphate thymidylyltransferase (rfbA, rmlA, K00973)
Step 2: dTDP-glucose 4,6-dehydratase (rfbB, rmlB, K01710)
Step 3: TDP-4-oxo-6-deoxy-alpha-D-glucose-3,4-oxoisomerase (qdtA, K24249)
Step 4: dTDP-3-amino-3,6-dideoxy-alpha-D-glucopyranose transaminase (qdtB, K24250)
Step 5: dTDP-D-Quip3N acetylase (qdtC, K24251)

Logical definition:
K00973 K01710 K24249 K24250 K24251

Pathways:
- O-Antigen nucleotide sugar biosynthesis (map00541)
- Metabolic pathways (map01100)
- Biosynthesis of nucleotide sugars (map01250)
